KLF15 (KLF transcription factor 15)
Homo sapiens, OmniPath curated transcription factor targets

Targets, with the resources that list them (4):
- CLCNKA (chloride voltage-gated channel Ka): CollecTRI, DoRothEA, GEREDB, TFactS, TRRUST; PMID 10982849, 11473619, 16615998
- LRP5 (LDL receptor related protein 5): CollecTRI, DoRothEA, DoRothEA-A, ExTRI, GEREDB, HTRI, HTRIdb, TRRUST; PMID 20141633
- RBP3 (retinol binding protein 3): CollecTRI, DoRothEA, NTNU.Curated, SIGNOR, TRRUST; PMID 15277472, 15963234
- RHO (rhodopsin): CollecTRI, DoRothEA, ExTRI, SIGNOR, TRRUST; PMID 15277472, 15963234
